SdaR - Pseudomonadaceae
Pseudomonadaceae, RegPrecise 3

Biological process: Glycerate utilization
Effector: D-glycerate
Regulator family: SdaR
Regulator type: Transcription factor
Regulation mode: activator
Genomes: Azotobacter vinelandii AvOP (2 genes); Pseudomonas putida KT2440 (3 genes); Pseudomonas aeruginosa PAO1 (2 genes); Pseudomonas fluorescens Pf-5 (2 genes); Pseudomonas syringae pv. tomato str. DC3000 (1 genes); Pseudomonas entomophila L48 (3 genes); Pseudomonas mendocina ymp (2 genes)
Most common sites: TTTTGTGCGTTTGCACAGAA, GCTTGTGCAGATGAACAATG, CTTTGTGCTTTTGCACAGCG, CGCTGTGCAAAAGCACAAAG, CACTGTGCAGTCGCACAAAA, CGTTGTTCAGTGGCACAGGG

Regulated gene orthologs, most conserved first:
- garK (Glycerate kinase (EC 2.7.1.31)): 5 of 7 genomes (Avin_43390, PP3178, PA1052, PSEEN2878, Pmen_1439)
- sdaR (Glycerate utilization transcriptional regulator SdaR, SdaR family): 4 of 7 genomes (Avin_43380, PP3177, PFL_3379, PSEEN2879)
- grtT (Predicted D-glycerate transporter, MFS family): 4 of 7 genomes (PP3176, PFL_3380, PSPTO1906, PSEEN2880)
- grtP (D-glycerate transporter, GntP family): 2 of 7 genomes (PA1051, Pmen_1438)
